Regulator: bremazocine
Type: chemical
Organism: Homo sapiens
Identifier: CHEBI:3171

Targets:
- bremazocine (chemical) up-regulates the activity of OPRD1 by chemical activation. PMID 9686407
- bremazocine (chemical) up-regulates the activity of OPRK1 by chemical activation. PMID 9686407
- bremazocine (chemical) down-regulates the activity of OPRM1 by chemical inhibition. PMID 9686407